Pathway figure: Novel insights into exosomal circular RNAs: Redefining intercellular communication in cancer biology
Paper: Novel insights into exosomal circular RNAs: Redefining intercellular communication in cancer biology. Huimin Lin, et al. Clin Transl Med. 2021 Dec;11(12):e636. PMC8666583, F4
Automatic matches of the figure's words to Mus musculus gene names (unchecked): Stil, Mtor, ti

Caption: Molecular mechanisms of exosomal circular RNAs (circRNAs) in proliferation, drug resistance, angiogenesis and metabolism; (A) exosomal circRNAs are involved in proliferation. Exosomal circRNAs derived from cancer cells are delivered to normal cells to upregulate STIL and FSCN1 and promote cell proliferation (circ‐0000069, circSATB2, etc.). Exosomal circRNAs derived from normal cells are delivered to cancer cells to upregulate BAK1 and promote apoptosis (e.g., circ‐0051443, etc.) while exosomal circRNAs derived from adipocytes are delivered to cancer cells to activate the USP7/cyclin A2 pathway and promote proliferation (e.g., circ‐DB, etc.). (B) Exosomal circRNAs are involved in drug resistance. Exosomal circRNAs are delivered from drug‐resistant cancer cells to sensitive cells to spread drug resistance through the circNFIX/miR132 pathway and the interaction between circRNA‐SORE and YBX1 to prevent YBX1 nuclear translocation as well as PRP19‐mediated YBX1 ubiquitination and degradation. (C) Exosomal circRNAs are involved in angiogenesis. Exosomal circRNAs not only signal in cancer cells to regulate vascular endothelial growth factor expression and affect angiogenesis (circ‐RanGAP1, circSHKBP1, circFNDC3B, etc.) but are also delivered to endothelial cells and affect vasculogenic mimicry formation through the interaction between circRNA‐100338 and NOVA2 (which still needs further verification). (D) Exosomal circRNAs are involved in metabolism. Exosomal circRNAs are delivered between cancer cells, thus activating the AKT/mTOR pathway to promote the Warburg effect (e.g., circNRIP1, etc.) and elevating pyruvate kinase M2 isoform to promote glycolysis (e.g., ciRS‐122, etc.). Exosomal circRNAs are also delivered from cancer cells to preadipocytes to promote white adipose tissue browning (e.g., ciRS‐133, etc.)
